Caption: Uev1A promotes cell survival through the AKT-FOXO1-BIM axis in breast cancer cells. The Ubc13-Uev1A complex works as an E2 along with TRAF6 to ubiquitinate AKT, which is required for the AKT membrane recruitment and subsequent phosphorylation and activation. The AKT phosphorylation negatively regulates the transcription factor FOXO1 that induces the expression of a pro-apoptosis gene BIM to trigger apoptosis
Paper: Uev1A promotes breast cancer cell survival and chemoresistance through the AKT-FOXO1-BIM pathway. Zhaojia Wu, et al. Cancer Cell Int. 2019;19:331. PMC6902549, F8
Pathway figure: Uev1A promotes cell survival through the AKT-FOXO1-BIM axis in breast cancer cells
